# R2TP core co-chaperone
Type: complex
Organism: Homo sapiens
Identifier: SIGNOR-C515
Members: RPAP3, PIH1D1, RUVBL2, RUVBL1

Targets:
- R2TP core co-chaperone (complex) is a component of PAQosome co-chaperone complex (complex). PMID 30484152